Data on one enzyme class from the literature (BRENDA) (part 8 of 28)
Source tissue in Homo sapiens: cell culture (rat BUB1 mRNA accumulation correlates with the proliferation status of cells in culture) [Pangilinan 1997]; Dami cell (leukemia cell line, cells undergo terminal differentiation after treatment with phorbol ester, hBub1 expression in this cell line is down-regulated rapidly) [Ouyang 1998]; hBub1 mRNA level is abundantly expressed in tissues or cells with a high mitotic index. The hBub1 protein level is low in G1 and remains relatively constant in S, G2, and M phases [Ouyang 1998]; thymus [Cahill 1998, Mukai 2003]; no expression in nondividing tissues [Davenport 1999]; spleen [Davenport 1999, Mukai 2003, Maloverjan 2010]; HeLa cell [Chan 1998, Kenyon 2003, Laramas 2007, Foster 2006, Enomoto 2008, Eiseler 2009, Mohl 2016a, Mohl 2016b]; expressed in many normal tissues, but overexpressed in certain tumor types and all transformed cell lines examined. In some of the tumors tested, CDC7Hs expression correlates with expression of a proliferation marker, the histone H3 gene. In other cases, no such correlation was observed. CDC7Hs expression may be associated hyperproliferation in some tumors and neoplastic transformation in others [Hess 1998]; testis (transcribed most abundantly in testis) [Sato 1997]; testis (TSSK5, absolutely testis-specific) [Chen 2005]; HEP-3B cell [Hofmann 2003]; hepatoma cell [Hofmann 2003, Mottet 2005]; Hep-G2 cell [Mottet 2005]; A2780-DX3 cell (lymphoid cell line, specific expression of isozyme PRK2/PKNgamma/PAK-2) [Mukai 2003]; brain (isozyme PKNalpha) [Mukai 2003]; epithelium [Mukai 2003, Yan 2007]; HeLa cell (isozymes PRK2/PKNgamma/PAK-2, and PKNbeta) [Mukai 2003]; hippocampus [Mukai 2003]; JURKAT cell (isozyme PRK2/PKNgamma/PAK-2) [Mukai 2003]; K-562 cell (chromic myelogenous leukemia cell line, isozyme PKNbeta) [Mukai 2003]; keratinocyte [Mukai 2003]; ubiquitous expression of isozyme PKNalpha, isozymes show different tissue distribution, PKNbeta is mainly expressed in cancer cells in adults [Mukai 2003]; neuron (isozyme PKNalpha) [Mukai 2003]; SW-480 cell (colorectal adenocarcinoma cell line, isozyme PKNbeta) [Mukai 2003]; U-937 cell (isozyme PKNalpha) [Mukai 2003]; HEK-293 cell [Roosbeek 2004, Pagano 2006, Brown 2010, Cerda 2015a]; brain cortex [Hernandez 2004]; commercial preparation (purified recombinant GSK-3beta) [Hernandez 2004]; neuron [Hernandez 2004, Stoothoff 2005]; melanoma cell [Kenyon 2003]; MeWo cell (melanoma cell line) [Kenyon 2003]; brain (distribution in brain regions, overview) [Lambourne 2005]
Source tissue in Homo sapiens: SSTK is ubiquitously expressed in human tissue [Spiridonov 2005]; testis (most abundant in) [Spiridonov 2005]; SH-SY5Y cell (neuroblastoma cell line) [Willets 2003]; colon (epithelium, inflamed and non-inflamed tissue) [Yan 2007]; intestine [Yan 2007]; no activity of the intestinal inflammation-associated colonic epithelial isozyme in liver, spleen, brain, prostate, and kidney [Yan 2007]; elevated CK2 activity occurs with the malignant transformation of several tissues and is associated with aggressive tumor behaviour [Duncan 2008]; intestine-407 cell [Haraga 2006]; high CK2 activity in solid tumors [Laramas 2007]; prostate adenocarcinoma cell [Laramas 2007]; prostate gland (overexpression in malignant prostate glandular cells) [Laramas 2007]; brain (from Alzheimer patients, isozyme CKIdelta) [Hanger 2007]; glioma cell line (U251, T98, U87, U373, U118, A172) [Kotliarova 2008]; muscle [Cozzone 2008, Maloverjan 2010]; muscle cell [Cozzone 2008]; HEK-293T cell [Enomoto 2008, Fukasawa 2015b]; MCF-7 cell [Enomoto 2008, Asano 2011]; MOLT-4 cell [Enomoto 2008]; DT-40 3KO cell [Brown 2010]; breast [Swords 2010]; colon [Swords 2010, Maloverjan 2010]; both proteins show increased expression in 50% of the examined tumor cell lines of the NCI-60 panel and an additional panel of 5 leukemia cell lines. Expression is also confirmed in primary patient samples of breast, colon and lung [Swords 2010]; gastric adenocarcinoma cell [Bi 2009]; adrenal gland (moderate ULK3 expression level) [Maloverjan 2010]; brain (high ULK3 expression level, highest in fetal brain, in all brain tissues, e.g. pons medulla, cortex, thalamus, hippocampus, cerebellum) [Maloverjan 2010]; cerebellum [Maloverjan 2010]; heart (very low ULK3 expression level) [Maloverjan 2010]; hippocampus (very high ULK3 expression level) [Maloverjan 2010]; kidney (high ULK3 expression level) [Maloverjan 2010]; liver (high ULK3 expression level) [Maloverjan 2010]; lung (low ULK3 expression level) [Maloverjan 2010]; ULK3 mRNA is widely expressed in humans with the highest expression in fetal brain and in a number of postnatal tissues where SHH signaling is active, tissue expression analysis, overview [Maloverjan 2010]; olfactory bulb [Maloverjan 2010]; optic nerve [Maloverjan 2010]; placenta (low ULK3 expression level) [Maloverjan 2010]; prostate (low ULK3 expression level) [Maloverjan 2010]; salivary gland [Maloverjan 2010]; spinal cord [Maloverjan 2010]; stomach (low ULK3 expression level) [Maloverjan 2010]
Source tissue in Homo sapiens: testis (moderate ULK3 expression level) [Maloverjan 2010]; thymus (low ULK3 expression level) [Maloverjan 2010]; trachea [Maloverjan 2010]; bladder cancer cell [Lin C.; Tsai S.C.; Tseng M.T.; Peng S.F.; Kuo S.C.; Lin M.W.; Hsu Y.M.; Lee M.R.; Amagaya S.; Huang W.W.; Wu T.S.; Yang J.S. 2013]; T-24 cell [Lin C.; Tsai S.C.; Tseng M.T.; Peng S.F.; Kuo S.C.; Lin M.W.; Hsu Y.M.; Lee M.R.; Amagaya S.; Huang W.W.; Wu T.S.; Yang J.S. 2013]; bone marrow stromal cell [Asano 2011]; CEM cell [Asano 2011]; Colo-205 cell [Asano 2011]; HL-60 cell [Asano 2011]; IM-9 cell [Asano 2011]; INA-6 cell [Asano 2011]; KU-812F cell [Asano 2011]; lymphoid cell [Asano 2011]; marrow cell [Asano 2011]; MG-63 cell [Asano 2011]; quantitative real-time PCR expression analysis of Pim-2 in myeloid, lymphid, and multiple myeloid human cell-lines, overview [Asano 2011]; myeloma cell (interleukin-6 and TNF family cytokines, TNFalpha, BAFF and APRIL, but not IGF-1 cooperatively enhance the expression of the serine/threonine kinase Pim-2 in multiple myeloma cells) [Asano 2011]; osteoclast [Asano 2011]; RPMI-8226 cell [Asano 2011]; U-266 cell [Asano 2011]; U-937 cell [Asano 2011]; C2C12 cell [Matheny 2016]; colorectal cancer cell [Hu 2015, Chai 2015a, Kim 2020]; adipocyte [Enerbaeck 2015a]; commercial preparation (lyophilized FATC domain) [Sommer 2013]; leukemia cell (primary human acute myeloid leukemia (AML) cells) [Thomas 2013]; U2OS cell [Herhaus 2015a]; hematopoietic stem cell [An 2013a, An 2013b]; SW-480 cell [Chai 2015a, Chai 2015b]; adipocyte (white, brown and beige adipocyte) [Enerbaeck 2015b]; adipose tissue [Enerbaeck 2015b]; Lu-99 cell [Fukasawa 2015b]; retinal pigment epithelial cell (telomerase reverse transcriptase immortalized retinal pigmented epithelial cells) [Greer 2014b]; epithelial cell [Cerda 2015b]; U2-OS cell [Herhaus 2015b]; culture condition:B220+ cell [An 2013b]; culture condition:GR1+ cell (low expression level) [An 2013b]; granulocyte [An 2013b]; hematopoietic cell [An 2013b]; colon cancer cell [Chai 2015b]; ganglioneuroma cell [Majumdar 2017]
Post-translational modification in Homo sapiens: phosphoprotein (phosphorylation is an essential regulatory feature of LIM kinase, threonine 508 and the adjacent basic insert sequences of the activation loop are required for this process) [Edwards 1999]; phosphoprotein (in SKOV3 ovarian carcinoma cells that exhibit high basal levels of Akt activity, Akt is tyrosine-phosphorylated in the basal state, and this phosphorylation is further enhanced by both pervanadate and insulin-like growth factor-1, Tyr474 is the site of tyrosine phosphorylation) [Conus 2002]; phosphoprotein (two splice variants of protein kinase B gamma have different regulatory capacity depending on the presence or absence of the regulatory phosphorylation site Ser472 in the carboxyl-terminal hydrophobic domain) [Brodbeck 2001]; phosphoprotein (regulatory phosphorylation sites in the activation loop and in the C-terminal hydrophobic domain, Thr305 and Ser472) [Brodbeck 2001]; phosphoprotein (two splice variants of protein kinase B gamma have different regulatory capacity depending on the presence or absence of the regulatory phosphorylation site Ser472 in the carboxyl-terminal hydrophobic domain, activation of PKB gamma 1 requires phosphorylation at a single regulatory site Thr305) [Brodbeck 2001]; phosphoprotein (Akt3 is phosphorylated in response to insulin) [Nakatani 1999]; phosphoprotein (Akt-3 also possess a C-terminal 'tail' that contains a phosphorylation site Ser472 thought to be involved in the activation of Akt kinases. In addition to phosphorylation of Ser472, phosphorylation of Thr305 also appears to contribute to the activation of Akt-3) [Masure 1999]; phosphoprotein (regulatory phosphorylation sites in the activation loop and in the C-terminal hydrophobic domain, Thr305 and Ser472, phosphorylation of both sites is required for full activity) [Brodbeck 1999]; phosphoprotein (modified by phosphorylation) [Brown 1999]; phosphoprotein (Chk2 is rapidly phosphorylated and activated in response to replication blocks and DNA damage) [Matsuoka 1998]; phosphoprotein (recombinant MAPKAP kinase 2 is phosphorylated and activated by MAP kinase in vitro) [Zu 1994]; phosphoprotein (insulin-induced GSK3 phosphorylation and inhibition by PKB protein kinase at S21 and S9, phosphorylation at Thr308 and Ser473 of PKB leading to activation of PKB by PDK1) [Biondi 2003]; phosphoprotein (e.g. phosphorylation of isozyme PRK2/PKNgamma/PAK-2 at Ser473 and Thr308, phosphorylation is required for full activation) [Mukai 2003]
Post-translational modification in Homo sapiens: proteolytic modification (PKNalpha is cleaved by caspase-3 or related proteases in apoptotic Jurkat and U-937 cells contributing to signal transduction) [Mukai 2003]; phosphoprotein (phosphorylation of GSK3beta at S9 inhibits the enzyme) [Cho 2003, Cho 2004, Stoothoff 2005]; phosphoprotein (mapping of autophosphorylation sites, NDR1 is activated by phosphorylation at S281, T444, and T74 dependent on intracellular Ca2+) [Tamaskovic 2003]; phosphoprotein (PKD2 performs autophosphorylation) [Auer 2005]; phosphoprotein (phosphorylation at Thr774 of the activation loop is required for activity in vivo, PKN1 is phosphorylated during Salmonella enterica infection independent of SspH1) [Haraga 2006]; phosphoprotein [Kotliarova 2008, Cozzone 2008]; phosphoprotein (Muscle cells from diabetic patients display an impaired Akt2-Ser473 phosphorylation and a higher level of the Akt2-Ser473-specific protein phosphatase PH domain leucine-rich repeat protein phosphatase 1 (PHLPP1) in muscle from diabetic patients) [Cozzone 2008]; phosphoprotein (Muscle cells from diabetic patients display an impaired Akt3-Ser473 phosphorylation and a higher level of the Akt3-Ser473-specific protein phosphatase PH domain leucine-rich repeat protein phosphatase 1 (PHLPP1) in muscle from diabetic patients) [Cozzone 2008]; phosphoprotein (Muscle cells from diabetic patients display an impaired Akt3-Thr308 phosphorylation) [Cozzone 2008]; phosphoprotein (catalytic activation requires dual phosphorylation of critical residues in the conserved T-loop (T229) and hydrophobic motif (HM, T389) peptide regions of its catalytic kinase domain (residues 1-398)) [Ragan 2008]; phosphoprotein (LRRK2 undergoes weak autophosphorylation) [Anand 2009]; phosphoprotein (ULK3 is an autophosphorylated kinase) [Maloverjan 2010]; phosphoprotein (CK1 is regulated by posttranslational modification, including autophosphorylation) [Cheong 2011]; phosphoprotein (the enzyme subunits are recruited to the cell membrane following activation of receptor tyrosine kinases and G protein-coupled receptors) [Matheny 2016]; phosphoprotein (phosphorylation of the phosphoregulatory site S47 abolishes CDK5-p35 binding and renders the kinase catalytically inactive) [Roach 2018]; phosphoprotein (casein kinase 1 delta is modulated by protein kinase C alpha (PKCalpha) by site-specific phosphorylation within the kinase domain of CK1delta) [Meng 2019]; phosphoprotein (CaMKK2 directly phosphorylates ans activates Akt at Thr308 independently of the PI3K/PDK1 pathway) [Gocher 2017]
Variants in Homo sapiens: replacement of Thr508 with 2 glutamic acid residues results in a fully active enzyme [Edwards 1999]; T508V (activity is abolished) [Edwards 1999]; T474F (55% inhibition of Akt activation) [Conus 2002]; phosphorylation of Ser472 and phosphorylation of Thr305 appears to contribute to the activation of Akt-3 because mutation of both these residues to aspartate increases the catalytic activity of Akt-3, whereas mutation to alanine inhibits activation [Masure 1999]; M24L (mutation in the alpha I polypeptide suppresses synthesis of the alpha II polypeptides) [Grove 1991]; M24T (mutation in the alpha I polypeptide suppresses synthesis of the alpha II polypeptides) [Grove 1991]; R114W mutation falls just outside the N-terminal ATP-binding site in a highly conserved region of the protein and may lead to structural changes since tryptophan has an aromatic side chain whereas arginine is a 5 carbon basic amino acid, missense mutation R729Q, 2bp deletion (AG) of bases 451 and 452 creates a frameshift that results in a stop codon 25 amino acids downstream, thereby producing a truncated protein. This deletion also falls within the highly conserved amino-catalytic domain of the protein. Nonsense mutation (C2065T) which results in a premature stop codon, thereby producing a truncated protein. These mutations further confirm Rsk-2 as the gene involved in CLS and may help in understanding the structure and function of the protein [Abidi 1999]; a CTG triplet repeat undergoes expansion in myotonic dystrophy patients. This sequence is highly variable in the normal population, unaffected individuals have been 5 and 27 copies, myotonic dystrophy patients are minimally affected have at least 50 repeats, more severely affected patients have expansion of the repeat containing segment up to several kilobase pairs [Brook 1992]; I119A (site-directed mutagenesis of a PIF pocket residue of PDK1, mutant shows reduced activity compared to the wild-type enzyme) [Biondi 2003]; mutation of Leu155 and Lys115, residues of the PIF pocket of PDK1, results in 4fold higher PDK1 activity [Biondi 2003]; Q150A (site-directed mutagenesis of a PIF pocket residue of PDK1, mutant shows reduced activity compared to the wild-type enzyme) [Biondi 2003]; K221A (site-directed mutagenesis of HIPK2, mutant shows reduced interaction and colocalization with Daxx) [Hofmann 2003]; construction of HIPK2 knockout mutants in Hep-3B cells [Hofmann 2003]; S9A (site-directed mutagenesis, mutant cannot be inhibited by phosphorylation at position 9 and is thus constitutively active) [Cho 2003, Cho 2004, Stoothoff 2005]
Variants in Homo sapiens: S281A (site-directed mutagenesis, mutant shows abolished autophosphorylation at T444) [Tamaskovic 2003]; T444A (site-directed mutagenesis, mutant shows almost unaltered autophosphorylation at S281 compared to the wild-type enzyme) [Tamaskovic 2003]; T74A (site-directed mutagenesis, mutant shows only slightly reduced kinase activity and autophosphorylation compared to the wild-type enzyme) [Tamaskovic 2003]; R96A (site-directed mutagenesis of GSK3beta, the mutant shows reduced phosphorylation activity at primed epitopes and increased activity at unprimed epitopes of tau protein substrate compared to the wild-type GSK3beta) [Cho 2004]; naturally occurring V717I mutation of the amyloid precursor protein APP in a CT100 fragment of organisms with Alzheimer's disease leads to augmented age-dependent tau phosphorylation, followed by increased activation status of mitogen-activated protein kinase family members, e.g. ERK1/2, p38, and c-Jun NH2-terminal kinase, compared to the wild-type organism, naturally occurring V337M mutation of tau protein of patients suffering Alzheimer's disease leads to age-dependent memory deficits [Lambourne 2005]; K41M (site-directed mutagenesis, inactive mutant, no interaction with heat shock proteins) [Spiridonov 2005]; K46R (site-directed mutagenesis, inactive, dominant negative mutants of CK1alpha, overexpression in SH-SY5Y cells does not influence endogenous basal and metacholine-stimulated M3 muscarinic acetylcholine receptor phosphorylation and desensitization by the endogenous wild-type GRK6) [Willets 2003]; I34L (site-directed mutagenesis, inactive mutant of the intestinal inflammation-associated colonic epithelial isozyme) [Yan 2007]; overexpression of the SPAK isozyme leads to leading to nuclear translocation of an N-terminal fragment of the SPAK isozyme, as well as activation of p38 MAP kinase signaling cascades and increased intestinal barrier permeability [Yan 2007]; targeted overexpression of both CK2 and either c-Myc or Tal-1 in T-cells, as well as the overexpression of CK2 in tumor suppressor p53 (-/-) mice, results in an increase in oncogenic activity and progression of tumorigenesis, a cooperative increase in oncogenic activity is also observed in BALB/c 3T3 fibroblasts co-expressing H-Ras and CK2alpha', overview, knockdown studies of CK2 using RNAi shows that CK2 negatively regulate apoptosis in IR damage and affects the cell cycle progression in HeLa cells [Duncan 2008]; V66A/I174A (site-directed mutagenesis, an engineered TBB inhibitor-resistant CK2 mutant CK2alpha'R) [Duncan 2008]

Enzyme: EC 2.7.11.1: non-specific serine/threonine protein kinase.

References:
[Edwards 1999] Edwards, D.C.; Gill, G.N. Structural features of LIM kinase that control effects on the actin cytoskeleton (1999), J. Biol. Chem., 274, 11352-11361.
[Conus 2002] Conus, N.M.; Hannan, K.M.; Cristiano, B.E.; Hemmings, B.A.; Pearson, R.B. Direct identification of tyrosine 474 as a regulatory phosphorylation site for the Akt protein kinase (2002), J. Biol. Chem., 277, 38021-38028.
[Brodbeck 2001] Brodbeck, D.; Hill, M.M.; Hemmings, B.A. Two splice variants of protein kinase B gamma have different regulatory capacity depending on the presence or absence of the regulatory phosphorylation site serine 472 in the carboxyl-terminal hydrophobic domain (2001), J. Biol. Chem., 276, 29550-29558.
[Nakatani 1999] Nakatani, K.; Sakaue, H.; Thompson, D.A.; Weigel, R.J.; Roth, R.A. Identification of a human Akt3 (protein kinase B gamma) which contains the regulatory serine phosphorylation site (1999), Biochem. Biophys. Res. Commun., 257, 906-910.
[Masure 1999] Masure, S.; Haefner, B.; Wesselink, J.J.; Hoefnagel, E.; Mortier, E.; Verhasselt, P.; Tuytelaars, A.; Gordon, R.; Richardson, A. Molecular cloning, expression and characterization of the human serine/threonine kinase Akt-3 (1999), Eur. J. Biochem., 265, 353-360.
[Brodbeck 1999] Brodbeck, D.; Cron, P.; Hemmings, B.A. A human protein kinase Bgamma with regulatory phosphorylation sites in the activation loop and in the C-terminal hydrophobic domain (1999), J. Biol. Chem., 274, 9133-9136.
[Grove 1991] Grove, J.R.; Banerjee, P.; Balasubramanyam, A.; Coffer, P.J.; Price, D.J.; Avruch, J.; Woodgett, J.R. Cloning and expression of two human p70 S6 kinase polypeptides differing only at their amino termini (1991), Mol. Cell. Biol., 11, 5541-5550.
[Abidi 1999] Abidi, F.; Jacquot, S.; Lassiter, C.; Trivier, E.; Hanauer, A.; Schwartz, C.E. Novel mutations in Rsk-2, the gene for Coffin-Lowry syndrome (CLS) (1999), Eur. J. Hum. Genet., 7, 20-26.
[Brook 1992] Brook, J.D.; McCurrach, M.E.; Harley, H.G.; Buckler, A.J.; Church, D.; Aburatani, H.; Hunter, K.; Stanton, V.P.; Thirion, J.P.; Hudson, T.; et al. Molecular basis of myotonic dystrophy: expansion of a trinucleotide (CTG) repeat at the 3' end of a transcript encoding a protein kinase family member (1992), Cell, 68, 799-808.
[Brown 1999] Brown, A.L.; Lee, C.H.; Schwarz, J.K.; Mitiku, N.; Piwnica-Worms, H.; Chung, J.H. A human Cds1-related kinase that functions downstream of ATM protein in the cellular response to DNA damage (1999), Proc. Natl. Acad. Sci. USA, 96, 3745-3750.
[Matsuoka 1998] Matsuoka, S.; Huang, M.; Elledge, S.J. Linkage of ATM to cell cycle regulation by the Chk2 protein kinase (1998), Science, 282, 1893-1897.
[Zu 1994] Zu, Y.L.; Wu, F.; Gilchrist, A.; Ai, Y.; Labadia, M.E.; Huang, C.K. The primary structure of a human MAP kinase activated protein kinase 2 (1994), Biochem. Biophys. Res. Commun., 200, 1118-1124.
[Pangilinan 1997] Pangilinan, F.; Li, Q.; Weaver, T.; Lewis, B.C.; Dang, C.V.; Spencer, F. Mammalian BUB1 protein kinases: map positions and in vivo expression (1997), Genomics, 46, 379-388.
[Ouyang 1998] Ouyang, B.; Lan, Z.; Meadows, J.; Pan, H.; Fukasawa, K.; Li, W.; Dai, W. Human Bub1: a putative spindle checkpoint kinase closely linked to cell proliferation (1998), Cell Growth Differ., 9, 877-885.
[Cahill 1998] Cahill, D.P.; Lengauer, C.; Yu, J.; Riggins, G.J.; Willson, J.K.; Markowitz, S.D.; Kinzler, K.W.; Vogelstein, B. Mutations of mitotic checkpoint genes in human cancers (1998), Nature, 392, 300-303.
[Davenport 1999] Davenport, J.W.; Fernandes, E.R.; Harris, L.D.; Neale, G.A.; Goorha, R. The mouse mitotic checkpoint gene bub1b, a novel bub1 family member, is expressed in a cell cycle-dependent manner (1999), Genomics, 55, 113-117.
[Chan 1998] Chan, G.K.; Schaar, B.T.; Yen, T.J. Characterization of the kinetochore binding domain of CENP-E reveals interactions with the kinetochore proteins CENP-F and hBUBR1 (1998), J. Cell. Biol., 143, 49-63.
[Hess 1998] Hess, G.F.; Drong, R.F.; Weiland, K.L.; Slightom, J.L.; Sclafani, R.A.; Hollingsworth, R.E. A human homolog of the yeast CDC7 gene is overexpressed in some tumors and transformed cell lines (1998), Gene, 211, 133-140.
[Sato 1997] Sato, N.; Arai, K.; Masai, H. Human and Xenopus cDNAs encoding budding yeast Cdc7-related kinases: in vitro phosphorylation of MCM subunits by a putative human homologue of Cdc7 (1997), EMBO J., 16, 4340-4351.
[Chen 2005] Chen, X.; Lin, G.; Wei, Y.; Hexige, S.; Niu, Y.; Liu, L.; Yang, C.; Yu, L. TSSK5, a novel member of the testis-specific serine/threonine kinase family, phosphorylates CREB at Ser-133, and stimulates the CRE/CREB responsive pathway (2005), Biochem. Biophys. Res. Commun., 333, 742-749.
[Biondi 2003] Biondi, R.M.; Nebreda, A.R. Signalling specificity of Ser/Thr protein kinases through docking-site-mediated interactions (2003), Biochem. J., 372, 1-13.
[Hofmann 2003] Hofmann, T.G.; Stollberg, N.; Schmitz, M.L.; Will, H. HIPK2 regulates transforming growth factor-beta-induced c-Jun NH(2)-terminal kinase activation and apoptosis in human hepatoma cells (2003), Cancer Res., 63, 8271-8277.
[Mottet 2005] Mottet, D.; Ruys, S.P.; Demazy, C.; Raes, M.; Michiels, C. Role for casein kinase 2 in the regulation of HIF-1 activity (2005), Int. J. Cancer, 117, 764-774.
[Mukai 2003] Mukai, H. The structure and function of PKN, a protein kinase having a catalytic domain homologous to that of PKC (2003), J. Biochem., 133, 17-27.
[Cho 2003] Cho, J.H.; Johnson, G.V. Glycogen synthase kinase 3beta phosphorylates tau at both primed and unprimed sites. Differential impact on microtubule binding (2003), J. Biol. Chem., 278, 187-193.
[Tamaskovic 2003] Tamaskovic, R.; Bichsel, S.J.; Rogniaux, H.; Stegert, M.R.; Hemmings, B.A. Mechanism of Ca2+-mediated regulation of NDR protein kinase through autophosphorylation and phosphorylation by an upstream kinase (2003), J. Biol. Chem., 278, 6710-6718.
[Roosbeek 2004] Roosbeek, S.; Peelman, F.; Verhee, A.; Labeur, C.; Caster, H.; Lensink, M.F.; Cirulli, C.; Grooten, J.; Cochet, C.; Vandekerckhove, J.; Amoresano, A.; Chimini, G.; Tavernier, J.; Rosseneu, M. Phosphorylation by protein kinase CK2 modulates the activity of the ATP binding cassette A1 transporter (2004), J. Biol. Chem., 279, 37779-37788.
[Hernandez 2004] Hernandez, F.; Perez, M.; Lucas, J.J.; Mata, A.M.; Bhat, R.; Avila, J. Glycogen synthase kinase-3 plays a crucial role in tau exon 10 splicing and intranuclear distribution of SC35. Implications for Alzheimer's disease (2004), J. Biol. Chem., 279, 3801-3806.
[Cho 2004] Cho, J.H.; Johnson, G.V. Glycogen synthase kinase 3 beta induces caspase-cleaved tau aggregation in situ (2004), J. Biol. Chem., 279, 54716-54723.
[Stoothoff 2005] Stoothoff, W.H.; Cho, J.H.; McDonald, R.P.; Johnson, G.V. FRAT-2 preferentially increases glycogen synthase kinase 3 beta-mediated phosphorylation of primed sites, which results in enhanced tau phosphorylation (2005), J. Biol. Chem., 280, 270-276.
[Kenyon 2003] Kenyon, T.K.; Homan, E.; Storlie, J.; Ikoma, M.; Grose, C. Comparison of varicella-zoster virus ORF47 protein kinase and casein kinase II and their substrates (2003), J. Med. Virol., 70 Suppl 1, S95-102.
[Auer 2005] Auer, A.; von Blume, J.; Sturany, S.; von Wichert, G.; Van Lint, J.; Vandenheede, J.; Adler, G.; Seufferlein, T. Role of the regulatory domain of protein kinase D2 in phorbol ester binding, catalytic activity, and nucleocytoplasmic shuttling (2005), Mol. Biol. Cell, 16, 4375-4385.
[Lambourne 2005] Lambourne, S.L.; Sellers, L.A.; Bush, T.G.; Choudhury, S.K.; Emson, P.C.; Suh, Y.H.; Wilkinson, L.S. Increased tau phosphorylation on mitogen-activated protein kinase consensus sites and cognitive decline in transgenic models for Alzheimer's disease and FTDP-17: evidence for distinct molecular processes underlying tau abnormalities (2005), Mol. Cell. Biol., 25, 278-293.
[Spiridonov 2005] Spiridonov, N.A.; Wong, L.; Zerfas, P.M.; Starost, M.F.; Pack, S.D.; Paweletz, C.P.; Johnson, G.R. Identification and characterization of SSTK, a serine/threonine protein kinase essential for male fertility (2005), Mol. Cell. Biol., 25, 4250-4261.
[Willets 2003] Willets, J.M.; Mistry, R.; Nahorski, S.R.; Challiss, R.A. Specificity of G protein-coupled receptor kinase 6-mediated phosphorylation and regulation of single-cell M3 muscarinic acetylcholine receptor signaling (2003), Mol. Pharmacol., 64, 1059-1068.
[Pagano 2006] Pagano, M.A.; Cesaro, L.; Meggio, F.; Pinna, L.A. Protein kinase CK2: a newcomer in the druggable kinome (2006), Biochem. Soc. Trans., 34, 1303-1306.
[Yan 2007] Yan, Y.; Nguyen, H.; Dalmasso, G.; Sitaraman, S.V.; Merlin, D. Cloning and characterization of a new intestinal inflammation-associated colonic epithelial Ste20-related protein kinase isoform (2007), Biochim. Biophys. Acta, 1769, 106-116.
[Duncan 2008] Duncan, J.S.; Litchfield, D.W. Too much of a good thing: The role of protein kinase CK2 in tumorigenesis and prospects for therapeutic inhibition of CK2 (2008), Biochim. Biophys. Acta, 1784, 33-47.
[Haraga 2006] Haraga, A.; Miller, S.I. A Salmonella type III secretion effector interacts with the mammalian serine/threonine protein kinase PKN1 (2006), Cell. Microbiol., 8, 837-846.
[Laramas 2007] Laramas, M.; Pasquier, D.; Filhol, O.; Ringeisen, F.; Descotes, J.L.; Cochet, C. Nuclear localization of protein kinase CK2 catalytic subunit (CK2alpha) is associated with poor prognostic factors in human prostate cancer (2007), Eur. J. Cancer, 43, 928-934.
[Hanger 2007] Hanger, D.P.; Byers, H.L.; Wray, S.; Leung, K.Y.; Saxton, M.J.; Seereeram, A.; Reynolds, C.H.; Ward, M.A.; Anderton, B.H. Novel phosphorylation sites in tau from Alzheimer brain support a role for casein kinase 1 in disease pathogenesis (2007), J. Biol. Chem., 282, 23645-23654.
[Foster 2006] Foster, K.S.; McCrary, W.J.; Ross, J.S.; Wright, C.F. Members of the hSWI/SNF chromatin remodeling complex associate with and are phosphorylated by protein kinase B/Akt (2006), Oncogene, 25, 4605-4612.
[Kotliarova 2008] Kotliarova, S.; Pastorino, S.; Kovell, L.C.; Kotliarov, Y.; Song, H.; Zhang, W.; Bailey, R.; Maric, D.; Zenklusen, J.C.; Lee, J.; Fine, H.A. Glycogen synthase kinase-3 inhibition induces glioma cell death through c-MYC, nuclear factor-kappaB, and glucose regulation (2008), Cancer Res., 68, 6643-6651.
[Cozzone 2008] Cozzone, D.; Froejdoe, S.; Disse, E.; Debard, C.; Laville, M.; Pirola, L.; Vidal, H. Isoform-specific defects of insulin stimulation of Akt/protein kinase B (PKB) in skeletal muscle cells from type 2 diabetic patients (2008), Diabetologia, 51, 512-521.
[Enomoto 2008] Enomoto, A.; Kido, N.; Ito, M.; Morita, A.; Matsumoto, Y.; Takamatsu, N.; Hosoi, Y.; Miyagawa, K. Negative regulation of MEKK1/2 signaling by serine-threonine kinase 38 (STK38) (2008), Oncogene, 27, 1930-1938.
[Ragan 2008] Ragan, T.J.; Ross, D.B.; Keshwani, M.M.; Harris, T.K. Expression, purification, and characterization of a structurally disordered and functional C-terminal autoinhibitory domain (AID) of the 70 kDa 40S ribosomal protein S6 kinase-1 (S6K1) (2008), Protein Expr. Purif., 57, 271-279.
[Brown 2010] Brown, D.A.; Yule, D.I. Protein kinase A regulation of P2X(4) receptors: Requirement for a specific motif in the C-terminus (2010), Biochim. Biophys. Acta, 1803, 275-287.
[Swords 2010] Swords, R.; Mahalingam, D.; ODwyer, M.; Santocanale, C.; Kelly, K.; Carew, J.; Giles, F. Cdc7 kinase - a new target for drug development (2010), Eur. J. Cancer, 46, 33-40.
[Anand 2009] Anand, V.S.; Reichling, L.J.; Lipinski, K.; Stochaj, W.; Duan, W.; Kelleher, K.; Pungaliya, P.; Brown, E.L.; Reinhart, P.H.; Somberg, R.; Hirst, W.D.; Riddle, S.M.; Braithwaite, S.P. Investigation of leucine-rich repeat kinase 2: enzymological properties and novel assays (2009), FEBS J., 276, 466-478.
[Bi 2009] Bi, J.; Lau, S.H.; Hu, L.; Rao, H.L.; Liu, H.B.; Zhan, W.H.; Chen, G.; Wen, J.M.; Wang, Q.; Li, B.; Guan, X.Y. Downregulation of ZIP kinase is associated with tumor invasion, metastasis and poor prognosis in gastric cancer (2009), Int. J. Cancer, 124, 1587-1593.
[Eiseler 2009] Eiseler, T.; Doeppler, H.; Yan, I.K.; Kitatani, K.; Mizuno, K.; Storz, P. Protein kinase D1 regulates cofilin-mediated F-actin reorganization and cell motility via slingshot (2009), Nat. Cell Biol., 11, 545-556.
[Maloverjan 2010] Maloverjan, A.; Piirsoo, M.; Michelson, P.; Kogerman, P.; Osterlund, T. Identification of a novel serine/threonine kinase ULK3 as a positive regulator of Hedgehog pathway (2010), Exp. Cell Res., 316, 627-637.
[Cheong 2011] Cheong, J.; Virshup, D. Casein kinase 1: complexity in the family (2011), Int. J. Biochem. Cell Biol., 43, 465-469.
[Lin C.; Tsai S.C.; Tseng M.T.; Peng S.F.; Kuo S.C.; Lin M.W.; Hsu Y.M.; Lee M.R.; Amagaya S.; Huang W.W.; Wu T.S.; Yang J.S. 2013] Lin C.; Tsai S.C.; Tseng M.T.; Peng S.F.; Kuo S.C.; Lin M.W.; Hsu Y.M.; Lee M.R.; Amagaya S.; Huang W.W.; Wu T.S.; Yang J.S. AKT serine/threonine protein kinase modulates baicalin-triggered autophagy in human bladder cancer T24 cells (2013), Int. J. Oncol., 42, 993-1000.
[Asano 2011] Asano, J.; Nakano, A.; Oda, A.; Amou, H.; Hiasa, M.; Takeuchi, K.; Miki, H.; Nakamura, S.; Harada, T.; Fujii, S.; Kagawa, K.; Endo, I.; Yata, K.; Sakai, A.; Ozaki, S.; Matsumoto, T.; Abe, M. The serine/threonine kinase Pim-2 is a novel anti-apoptotic mediator in myeloma cells (2011), Leukemia, 25, 1182-1188.
[Matheny 2016] Matheny, R.W.; Geddis, A.V.; Abdalla, M.N.; Leandry, L.A. Phosphatidylinositol 3-kinase p110alpha mediates phosphorylation of AMP-activated protein kinase in myoblasts (2016), Biochem. Biophys. Res. Commun., 469, 1117-1122.
[Hu 2015] Hu, L.; Chen, H.; Cai, J.; Zhang, Y.; Qi, C.; Gong, H.; Zhai, Y.; Fu, H.; Yang, G.; Gao, C. Serine threonine tyrosine kinase 1 is a potential prognostic marker in colorectal cancer (2015), BMC Cancer, 15, 246.
[Enerbaeck 2015a] Enerbaeck, S. Casein kinase 2 - A kinase that inhibits brown fat formation (2015), Cell Metab., 22, 958-959.
[Sommer 2013] Sommer, L.; Schaad, M.; Dames, S. NMR- and circular dichroism-monitored lipid binding studies suggest a general role for the FATC domain as membrane anchor of phosphatidylinositol 3-kinase-related kinases (PIKK) (2013), J. Biol. Chem., 288, 20046-20063.
[Mohl 2016a] Mohl, B.; Roy, P. Cellular casein kinase 2 and protein phosphatase 2A modulate replication site assembly of bluetongue virus (2016), J. Biol. Chem., 291, 14566-14574.
[Cerda 2015a] Cerda, O.; Caceres, M.; Park, K.; Leiva-Salcedo, E.; Romero, A.; Varela, D.; Trimmer, J.; Stutzin, A. Casein kinase-mediated phosphorylation of serine 839 is necessary for basolateral localization of the Ca2+-activated non-selective cation channel TRPM4 (2015), Pflugers Arch., 467, 1723-1732.
[Thomas 2013] Thomas, D.; Powell, J.A.; Green, B.D.; Barry, E.F.; Ma, Y.; Woodcock, J.; Fitter, S.; Zannettino, A.C.; Pitson, S.M.; Hughes, T.P.; Lopez, A.F.; Shepherd, P.R.; Wei, A.H.; Ekert, P.G.; Guthridge, M.A. Protein kinase activity of phosphoinositide 3-kinase regulates cytokine-dependent cell survival (2013), PLoS Biol., 11, e1001515.
[Herhaus 2015a] Herhaus, L.; Perez-Oliva, A.; Cozza, G.; Gourlay, R.; Weidlich, S.; Campbell, D.; Pinna, L.; Sapkota, G. Casein kinase 2 (CK2) phosphorylates the deubiquitylase OTUB1 at Ser16 to trigger its nuclear localization (2015), Sci. Signal., 8, ra35.
[An 2013a] An, N.; Lin, Y.; Mahajan, S.; Kellner, J.; Wang, Y.; Li, Z.; Kraft, A.; Kang, Y. Pim1 serine/threonine kinase regulates the number and functions of murine hematopoietic stem cells (2013), Stem Cells, 31, 1202-1212.
[Chai 2015a] Chai, J.; Wang, S.; Han, D.; Dong, W.; Xie, C.; Guo, H. MicroRNA-455 inhibits proliferation and invasion of colorectal cancer by targeting RAF proto-oncogene serine/threonine-protein kinase (2015), Tumor Biol., 36, 1313-1321.
[Enerbaeck 2015b] Enerbaeck, S. Casein kinase 2 - a kinase that inhibits brown fat formation (2015), Cell Metab., 22, 958-959 .
[Fukasawa 2015b] Fukasawa, T.; Enomoto, A.; Miyagawa, K. Serine-threonine kinase 38 regulates CDC25A stability and the DNA damage-induced G2/M checkpoint (2015), Cell. Signal., 27, 1569-1575 .
[Mohl 2016b] Mohl, B.; Roy, P. Cellular casein kinase 2 and protein phosphatase 2A modulate replication site assembly of bluetongue virus (2016), J. Biol. Chem., 291, 14566-14574 .
[Greer 2014b] Greer, Y.; Westlake, C.; Gao, B.; Bharti, K.; Shiba, Y.; Xavier, C.; Pazour, G.; Yang, Y.; Rubin, J. Casein kinase 1delta functions at the centrosome and Golgi to promote ciliogenesis (2014), Mol. Biol. Cell, 25, 1629-1640 .
[Cerda 2015b] Cerda, O.; Caceres, M.; Park, K.; Leiva-Salcedo, E.; Romero, A.; Varela, D.; Trimmer, J.; Stutzin, A. Casein kinase-mediated phosphorylation of serine 839 is necessary for basolateral localization of the Ca2+-activated non-selective cation channel TRPM4 (2015), Pflugers Arch., 467, 1723-1732 .
[Herhaus 2015b] Herhaus, L.; Perez-Oliva, A.; Cozza, G.; Gourlay, R.; Weidlich, S.; Campbell, D.; Pinna, L.; Sapkota, G. Casein kinase 2 (CK2) phosphorylates the deubiquitylase OTUB1 at Ser16 to trigger its nuclear localization (2015), Sci. Signal., 8, ra35.
[An 2013b] An, N.; Lin, Y.; Mahajan, S.; Kellner, J.; Wang, Y.; Li, Z.; Kraft, A.; Kang, Y. Pim1 serine/threonine kinase regulates the number and functions of murine hematopoietic stem cells (2013), Stem Cells, 31, 1202-1212 .
[Chai 2015b] Chai, J.; Wang, S.; Han, D.; Dong, W.; Xie, C.; Guo, H. MicroRNA-455 inhibits proliferation and invasion of colorectal cancer by targeting RAF proto-oncogene serine/threonine-protein kinase (2015), Tumor Biol., 36, 1313-1321 .
[Kim 2020] Kim, H.; Han, Y.; Lee, J.; Lee, S. Casein kinase 2alpha enhances 5-fluorouracil resistance in colorectal cancer cells by inhibiting endoplasmic reticulum stress (2020), Anticancer Res., 40, 1419-1426 .
[Roach 2018] Roach, B.; Ngo, J.; Limso, C.; Oloja, K.; Bhandari, D. Identification and characterization of a novel phosphoregulatory site on cyclin-dependent kinase 5 (2018), Biochem. Biophys. Res. Commun., 504, 753-758 .
[Meng 2019] Meng, Z.; Böhm, T.; Xu, P.; Henne-Bruns, D.; Peifer, C.; Witt, L.; Knippschild, U.; Bischof, J. Kinase activity of casein kinase 1 delta (CK1delta) is modulated by protein kinase Calpha (PKCalpha) by site-specific phosphorylation within the kinase domain of CK1delta (2019), Biochim. Biophys. Acta Proteins Proteom., 1867, 710-721 .
[Gocher 2017] Gocher, A.; Azabdaftari, G.; Euscher, L.; Dai, S.; Karacosta, L.; Franke, T.; Edelman, A. Akt activation by Ca2+/calmodulin-dependent protein kinase kinase 2 (CaMKK2) in ovarian cancer cells (2017), J. Biol. Chem., 292, 14188-14204 .
[Majumdar 2017] Majumdar, A.; Ahmad, F.; Sheikh, T.; Bhagat, R.; Pathak, P.; Joshi, S.; Seth, P.; Tandon, V.; Tripathi, M.; Saratchandra, P.; Sarkar, C.; Sen, E. miR-217-casein kinase-2 cross talk regulates ERK activation in ganglioglioma (2017), J. Mol. Med., 95, 1215-1226 .